MNXR137851: dTDP-3-aminohexose N,N-dimethyltransferase (dTDP-L-megosamine-forming)

Reaction: dTDP-L-megosamine (MNXM6262) = dTDP-beta-L-daunosamine (MNXM7336)
Not balanced or not checked.
Compounds:
- dTDP-L-megosamine (MNXM6262; chebi:29730), C18H31N3O13P2, charge 0, SMILES CC1=CN([C@H]2C[C@H](O)[C@@H](COP(=O)(O)OP(=O)(O)O[C@@H]3C[C@@H](N(C)C)[C@@H](O)[C@H](C)O3)O2)C(=O)NC1=O
- dTDP-beta-L-daunosamine (MNXM7336; chebi:85417), C16H26N3O13P2, charge -1, SMILES CC1=CN([C@H]2C[C@H](O)[C@@H](COP(=O)([O-])OP(=O)([O-])O[C@@H]3C[C@H]([NH3+])[C@H](O)[C@H](C)O3)O2)C(=O)NC1=O
EC numbers: 2.1.1.-

The same reaction in each source database:
- ModelSEED rxn14035 (dTDP-3-aminohexose N,N-dimethyltransferase (dTDP-L-megosamine-forming); Daunosaminyl-N,N-dimethyltransferase; R08595): dTDP-beta-L-daunosamine = dTDP-L-megosamine
